Text mining of the figure suggests these Homo sapiens genes: CELF3, MECR, CALCR, SLC31A1, CCDC174, TF, HBS1L

Caption: Ethylene signaling pathway under abiotic stress.
Paper: Plants Saline Environment in Perception with Rhizosphere Bacteria Containing 1-Aminocyclopropane-1-Carboxylate Deaminase. Dhanashree Vijayrao Bomle, et al. Int J Mol Sci. 2021 Nov;22(21):11461. PMC8584133, F5
Pathway figure: Plants Saline Environment in Perception with Rhizosphere Bacteria Containing 1-Aminocyclopropane-1-Carboxylate Deaminase
